Organism: Francisella tularensis subsp. tularensis (strain WY96-3418)

Sub-pathway: malonyl-CoA from acetyl-CoA
Step 1 of 1: Acetyl-coenzyme A carboxylase carboxyl transferase subunit alpha, gene accA (FTW_0793), UniProt A4IXL3, EC 2.1.3.15
  N(6)-carboxybiotinyl-L-lysyl-[protein] + acetyl-CoA = N(6)-biotinyl-L-lysyl-[protein] + malonyl-CoA [RHEA:54728]
  Location: Cytoplasm
  Evidence for the pathway: by sequence model

Pathway: malonyl-CoA biosynthesis (lipid metabolism) in Francisella tularensis subsp. tularensis (strain WY96-3418).
